Growth stimulation expressed gene 2 (ST2): Clinical research and application in the cardiovascular related diseases
Growth stimulation expressed gene 2 (ST2): Clinical research and application in the cardiovascular related diseases. Jinchao Chen, et al. Front Cardiovasc Med. 2022;9:1007450. PMC9671940, F2

(1) Production and activation of IL-33 and soluble growth stimulation expressed gene 2 (sST2) protein in cardiac tissue consisted of (a) heart, (b) cells, (c) intercellular substance and (d) intracellular; (2) The IL-33/ST2 signaling pathway in Blood vessels; (3) The schematic diagram of sST2-related diseases: (a) Red-heart disease closely related to sST2 (high specificity); (b) Yellow-vascular diseases moderately correlated with sST2 (medium specificity) and (c) Bule-the diseases have limited association with sST2 (low specificity).

Automatic matches of the figure's words to Homo sapiens gene names (unchecked): IL33, IRAK4, TRAF6
